Cadmium (part 9 of 30)
Mus musculus, Comparative Toxicogenomics Database, MeSH D002104

- [Cadmium Chloride results in increased abundance of Cadmium] which results in increased expression of FNDC10 mRNA (PMID 37236586)
- [Cadmium Chloride results in increased abundance of Cadmium] which affects the expression of FNDC3B mRNA (PMID 37236586)
- [Cadmium Chloride results in increased abundance of Cadmium] which results in increased expression of FNIP1 mRNA (PMID 37236586)
- [Cadmium Chloride results in increased abundance of Cadmium] which results in increased expression of FNIP2 mRNA (PMID 37236586)
- [Cadmium Chloride results in increased abundance of Cadmium] which affects the expression of FOCAD mRNA (PMID 37236586)
- [Cadmium Chloride results in increased abundance of Cadmium] which results in decreased expression of FOLR1 mRNA (PMID 37325564)
- Asian ginseng inhibits the reaction [[cadmium sulfate results in increased abundance of Cadmium] which results in increased expression of FOS mRNA] (PMID 36090678)
- [Cadmium Chloride results in increased abundance of Cadmium] which results in decreased expression of FOS mRNA (PMID 37236586)
- [cadmium sulfate results in increased abundance of Cadmium] which results in increased expression of FOS mRNA (PMID 36090678)
- Dexamethasone inhibits the reaction [[cadmium sulfate results in increased abundance of Cadmium] which results in increased expression of FOS mRNA] (PMID 36090678)
- [Tetradecanoylphorbol Acetate co-treated with [Cadmium Chloride results in increased abundance of Cadmium]] affects the expression of FOS mRNA (PMID 31904401)
- [Cadmium Chloride results in increased abundance of Cadmium] which results in decreased expression of FOSB mRNA (PMID 37325564)
- [Tetradecanoylphorbol Acetate co-treated with [Cadmium Chloride results in increased abundance of Cadmium]] affects the expression of FOSB mRNA (PMID 31904401)
- [Cadmium Chloride results in increased abundance of Cadmium] which results in decreased expression of FOSL2 mRNA (PMID 37236586)
- [Cadmium Chloride results in increased abundance of Cadmium] which results in decreased expression of FOXA2 mRNA (PMID 37236586)
- [Cadmium Chloride results in increased abundance of Cadmium] which results in decreased expression of FOXN3 mRNA (PMID 37325564)
- [Cadmium Chloride results in increased abundance of Cadmium] which results in decreased expression of FOXO1 mRNA (PMID 33259630, 37236586)
- Cadmium inhibits the reaction [FOXO3 protein binds to PPARGC1A promoter] (PMID 28286268)
- Cadmium inhibits the reaction [FOXO3 protein binds to SIRT3 protein] (PMID 28286268)
- Cadmium inhibits the reaction [FOXO3 protein binds to SOD2 promoter] (PMID 28286268)
- Cadmium results in increased expression of and results in increased phosphorylation of FOXO3 protein (PMID 27492225)
- dorsomorphin inhibits the reaction [Cadmium results in increased phosphorylation of FOXO3 protein] (PMID 27492225)
- FOXO3 affects the reaction [Cadmium results in increased expression of MAP1LC3B mRNA] (PMID 27492225)
- FOXO3 affects the susceptibility to Cadmium (PMID 27492225)
- Resveratrol inhibits the reaction [Cadmium inhibits the reaction [FOXO3 protein binds to PPARGC1A promoter]] (PMID 28286268)
- Resveratrol inhibits the reaction [Cadmium inhibits the reaction [FOXO3 protein binds to SOD2 promoter]] (PMID 28286268)
- Resveratrol inhibits the reaction [Cadmium results in increased acetylation of FOXO3 protein] (PMID 28286268)
- Resveratrol inhibits the reaction [Cadmium results in increased phosphorylation of FOXO3 protein] (PMID 28286268)
- SIRT3 protein affects the reaction [Resveratrol inhibits the reaction [Cadmium inhibits the reaction [FOXO3 protein binds to PPARGC1A promoter]]] (PMID 28286268)
- SIRT3 protein affects the reaction [Resveratrol inhibits the reaction [Cadmium inhibits the reaction [FOXO3 protein binds to SOD2 promoter]]] (PMID 28286268)
- SIRT3 protein affects the reaction [Resveratrol inhibits the reaction [Cadmium results in increased acetylation of FOXO3 protein]] (PMID 28286268)
- SIRT3 protein affects the reaction [Resveratrol inhibits the reaction [Cadmium results in increased phosphorylation of FOXO3 protein]] (PMID 28286268)
- [Cadmium Chloride results in increased abundance of Cadmium] which results in decreased expression of FOXO4 mRNA (PMID 37236586)
- [Cadmium Chloride results in increased abundance of Cadmium] which results in decreased expression of FOXP1 mRNA (PMID 37236586)
- [Cadmium Chloride results in increased abundance of Cadmium] which results in decreased expression of FOXP4 mRNA (PMID 37236586)
- [Cadmium Chloride results in increased abundance of Cadmium] which results in decreased expression of FPGS mRNA (PMID 37236586)
- [Cadmium Chloride results in increased abundance of Cadmium] which results in decreased expression of FRAS1 mRNA (PMID 37325564)
- [Cadmium Chloride results in increased abundance of Cadmium] which results in increased expression of FRAS1 mRNA (PMID 37236586)
- [Cadmium Chloride results in increased abundance of Cadmium] which results in decreased expression of FRAT1 mRNA (PMID 37236586)
- [Cadmium Chloride results in increased abundance of Cadmium] which results in decreased expression of FREM2 mRNA (PMID 37325564)
- [Tetradecanoylphorbol Acetate co-treated with [Cadmium Chloride results in increased abundance of Cadmium]] affects the expression of FRMD3 mRNA (PMID 31904401)
- [Cadmium Chloride results in increased abundance of Cadmium] which results in increased expression of FRMD4B mRNA (PMID 37236586)
- [Cadmium Chloride results in increased abundance of Cadmium] which results in decreased expression of FRMD6 mRNA (PMID 37236586)
- [Cadmium Chloride results in increased abundance of Cadmium] which results in decreased expression of FSAF1 mRNA (PMID 37236586)
- [Cadmium Chloride results in increased abundance of Cadmium] which results in increased expression of FSCN1 mRNA (PMID 37236586)
- [Cadmium Chloride results in increased abundance of Cadmium] which results in increased expression of FSHB protein (PMID 28119612)
- Polydeoxyribonucleotides inhibits the reaction [[Cadmium Chloride results in increased abundance of Cadmium] which results in increased expression of FSHB protein] (PMID 28119612)
- [Cadmium Chloride results in increased abundance of Cadmium] which results in decreased expression of FST mRNA (PMID 37236586)
- [Cadmium Chloride results in increased abundance of Cadmium] which results in increased expression of FSTL3 mRNA (PMID 37325564)
- [Tetradecanoylphorbol Acetate co-treated with [Cadmium Chloride results in increased abundance of Cadmium]] affects the expression of FSTL4 mRNA (PMID 31904401)
- [Cadmium Chloride results in increased abundance of Cadmium] which results in increased expression of FTCD mRNA (PMID 37236586)
- [Cadmium Chloride results in increased abundance of Cadmium] which results in increased expression of FTL1 mRNA (PMID 37236586)
- [Cadmium Chloride results in increased abundance of Cadmium] which results in decreased expression of FTO mRNA (PMID 37236586)
- [Cadmium Chloride results in increased abundance of Cadmium] which results in decreased expression of FTO protein (PMID 37236586)
- [Cadmium Chloride results in increased abundance of Cadmium] which results in increased expression of FTSJ3 mRNA (PMID 37325564)
- [Cadmium Chloride results in increased abundance of Cadmium] which results in increased expression of FUBP1 mRNA (PMID 37236586)
- [Cadmium Chloride results in increased abundance of Cadmium] which results in decreased expression of FUNDC1 mRNA (PMID 37236586)
- [Cadmium Chloride results in increased abundance of Cadmium] which results in increased expression of FUT1 mRNA (PMID 28111341)
- [Cadmium Chloride results in increased abundance of Cadmium] which results in increased expression of FUT9 mRNA (PMID 37236586)
- [Cadmium Chloride results in increased abundance of Cadmium] which affects the expression of FXYD1 mRNA (PMID 37236586)
- [Tetradecanoylphorbol Acetate co-treated with [Cadmium Chloride results in increased abundance of Cadmium]] affects the expression of FXYD6 mRNA (PMID 31904401)
- [Cadmium Chloride results in increased abundance of Cadmium] which results in increased expression of FYCO1 mRNA (PMID 28111341)
- [Cadmium Chloride results in increased abundance of Cadmium] which results in increased expression of FYN mRNA (PMID 37236586)
- [Cadmium Chloride results in increased abundance of Cadmium] which results in decreased expression of FYTTD1 mRNA (PMID 37236586)
- [Cadmium Chloride results in increased abundance of Cadmium] which results in decreased expression of FZD1 mRNA (PMID 37236586)
- [Cadmium Chloride results in increased abundance of Cadmium] which results in decreased expression of G0S2 mRNA (PMID 37236586)
- [Cadmium Chloride results in increased abundance of Cadmium] which results in decreased expression of G3BP2 mRNA (PMID 37236586)
- [Cadmium Chloride results in increased abundance of Cadmium] which results in decreased expression of G6PC1 mRNA (PMID 37236586)
- [Cadmium co-treated with Arsenic co-treated with Mercury co-treated with Diclofenac co-treated with flumequine] results in increased activity of G6PD2 protein (PMID 38945390)
- [Sodium Selenite co-treated with Cadmium co-treated with Arsenic co-treated with Mercury co-treated with Diclofenac co-treated with flumequine] results in increased activity of G6PD2 protein (PMID 38945390)
- [Cadmium Chloride results in increased abundance of Cadmium] which results in increased expression of GAA mRNA (PMID 37236586)
- [Cadmium Chloride results in increased abundance of Cadmium] which results in increased expression of GAB1 mRNA (PMID 37236586)
- [Cadmium Chloride results in increased abundance of Cadmium] which results in decreased expression of GABPA mRNA (PMID 37236586)
- [Cadmium Chloride results in increased abundance of Cadmium] which results in decreased expression of GABPB1 mRNA (PMID 37236586)
- [Cadmium Chloride results in increased abundance of Cadmium] which affects the expression of GABPB2 mRNA (PMID 28111341)
- [Cadmium Chloride results in increased abundance of Cadmium] which results in decreased expression of GABRR2 mRNA (PMID 37325564)
- [Cadmium Chloride results in increased abundance of Cadmium] which results in increased expression of GADD45 mRNA (PMID 31614173)
- [Cadmium Chloride results in increased abundance of Cadmium] which results in increased expression of GADD45GIP1 mRNA (PMID 37236586)
- [Cadmium Chloride results in increased abundance of Cadmium] which results in decreased expression of GAK mRNA (PMID 28111341)
- [Cadmium Chloride results in increased abundance of Cadmium] which results in decreased expression of GAL mRNA (PMID 37325564)
- [Cadmium Chloride results in increased abundance of Cadmium] which results in increased expression of GAL3ST1 mRNA (PMID 37236586)
- [Cadmium Chloride results in increased abundance of Cadmium] which results in increased expression of GALC mRNA (PMID 37325564)
- [Cadmium Chloride results in increased abundance of Cadmium] which results in increased expression of GALK1 mRNA (PMID 37236586)
- [Cadmium Chloride results in increased abundance of Cadmium] which results in decreased expression of GALK2 mRNA (PMID 28111341)
- [Cadmium Chloride results in increased abundance of Cadmium] which results in increased expression of GALNT10 mRNA (PMID 28111341)
- [Cadmium Chloride results in increased abundance of Cadmium] which results in increased expression of GALNT14 mRNA (PMID 37325564)
- 2-(2-amino-3-methoxyphenyl)-4H-1-benzopyran-4-one inhibits the reaction [Cadmium results in increased expression of GALNT3 mRNA] (PMID 24614234)
- 3',4'-dimethoxyflavone inhibits the reaction [Cadmium results in increased expression of GALNT3 mRNA] (PMID 24614234)
- [Cadmium Chloride results in increased abundance of Cadmium] which results in increased expression of GALNT3 mRNA (PMID 37325564)
- pyrazolanthrone inhibits the reaction [Cadmium results in increased expression of GALNT3 mRNA] (PMID 24614234)
- SB 203580 inhibits the reaction [Cadmium results in increased expression of GALNT3 mRNA] (PMID 24614234)
- [Cadmium Chloride results in increased abundance of Cadmium] which results in increased expression of GALR2 mRNA (PMID 28111341)
- [Cadmium Chloride results in increased abundance of Cadmium] which results in decreased expression of GAN mRNA (PMID 37236586)
- [Cadmium Chloride results in increased abundance of Cadmium] which results in increased expression of GAP43 mRNA (PMID 36114956)
- [Cadmium Chloride results in increased abundance of Cadmium] which affects the expression of GAPDH mRNA (PMID 28111341)
- [Cadmium Chloride results in increased abundance of Cadmium] which results in increased expression of GAPDH mRNA (PMID 32917723, 37236586)
- [Cadmium co-treated with Arsenic co-treated with Mercury co-treated with Diclofenac co-treated with flumequine] results in decreased expression of GAPDH mRNA (PMID 38945390)
- Sodium Selenite promotes the reaction [[Cadmium co-treated with Arsenic co-treated with Mercury co-treated with Diclofenac co-treated with flumequine] results in decreased expression of GAPDH mRNA] (PMID 38945390)
- [Cadmium Chloride results in increased abundance of Cadmium] which results in decreased expression of GAREM1 mRNA (PMID 37236586)
- [Cadmium Chloride results in increased abundance of Cadmium] which results in decreased expression of GARIN2 mRNA (PMID 28111341)
- [Cadmium Chloride results in increased abundance of Cadmium] which results in decreased expression of GAS1 mRNA (PMID 37325564)
- [Cadmium Chloride results in increased abundance of Cadmium] which results in increased expression of GAS2 mRNA (PMID 37236586)
- [Tetradecanoylphorbol Acetate co-treated with [Cadmium Chloride results in increased abundance of Cadmium]] affects the expression of GAS6 mRNA (PMID 31904401)
- [Cadmium Chloride results in increased abundance of Cadmium] which results in increased expression of GASK1A mRNA (PMID 37236586)
- [Cadmium Chloride results in increased abundance of Cadmium] which results in increased expression of GASK1B mRNA (PMID 37236586)
- Cadmium promotes the reaction [Dietary Fats results in increased expression of GATA4 mRNA] (PMID 34875320)
- [Cadmium Chloride results in increased abundance of Cadmium] which results in increased expression of GATAD2A mRNA (PMID 37236586)
- [Tetradecanoylphorbol Acetate co-treated with [Cadmium Chloride results in increased abundance of Cadmium]] affects the expression of GATD1 mRNA (PMID 31904401)
- [Cadmium Chloride results in increased abundance of Cadmium] which results in increased expression of GATD3A mRNA (PMID 37236586)
- [Cadmium Chloride results in increased abundance of Cadmium] which results in increased expression of GATM mRNA (PMID 37325564)
- [Cadmium Chloride results in increased abundance of Cadmium] which results in decreased expression of GBA2 mRNA (PMID 37236586)
- [Cadmium Chloride results in increased abundance of Cadmium] which results in increased expression of GBGT1 mRNA (PMID 37236586)
- [Cadmium Chloride results in increased abundance of Cadmium] which results in increased expression of GBP11 mRNA (PMID 37236586)
- [Cadmium Chloride results in increased abundance of Cadmium] which results in decreased expression of GBP2 mRNA (PMID 37325564)
- [Cadmium Chloride results in increased abundance of Cadmium] which results in increased expression of GBP2 mRNA (PMID 37236586)
- [Cadmium Chloride results in increased abundance of Cadmium] which results in increased expression of GBP5 mRNA (PMID 37236586)
- [Cadmium Chloride results in increased abundance of Cadmium] which results in increased expression of GBP7 mRNA (PMID 37236586)
- [Cadmium Chloride results in increased abundance of Cadmium] which results in increased expression of GBP8 mRNA (PMID 37236586)
- [Cadmium Chloride results in increased abundance of Cadmium] which results in increased expression of GCAT mRNA (PMID 37236586)
- [Cadmium Chloride results in increased abundance of Cadmium] which results in decreased expression of GCC2 mRNA (PMID 37236586)
- [Cadmium Chloride results in increased abundance of Cadmium] which results in increased expression of GCDH mRNA (PMID 28111341)
- [Cadmium Chloride results in increased abundance of Cadmium] which results in increased expression of GCGR mRNA (PMID 37236586)
- [Cadmium Chloride results in increased abundance of Cadmium] which results in increased expression of GCH1 mRNA (PMID 37236586)
- [Cadmium Chloride results in increased abundance of Cadmium] which results in increased expression of GCHFR mRNA (PMID 37325564)
- [Cadmium Chloride results in increased abundance of Cadmium] which affects the expression of GCK mRNA (PMID 37236586)
- [Cadmium Chloride results in increased abundance of Cadmium] which results in increased expression of GCK mRNA (PMID 38382403)
- [Cadmium Chloride results in increased abundance of Cadmium] which results in increased expression of GCLC mRNA (PMID 33398418)
- [Cadmium Chloride results in increased abundance of Cadmium] which results in increased expression of GCLC protein (PMID 33398418)
- NFE2L2 protein affects the reaction [[Cadmium Chloride results in increased abundance of Cadmium] which results in increased expression of GCLC protein] (PMID 33398418)
- sulforaphane inhibits the reaction [Cadmium results in decreased expression of GCLC mRNA] (PMID 30029485)
- sulforaphane inhibits the reaction [Cadmium results in decreased expression of GCLC protein] (PMID 30029485)
- [Cadmium Chloride results in increased abundance of Cadmium] which results in increased expression of GCLM mRNA (PMID 33398418)
- [Cadmium Chloride results in increased abundance of Cadmium] which results in increased expression of GCLM protein (PMID 33398418)
- NFE2L2 protein affects the reaction [[Cadmium Chloride results in increased abundance of Cadmium] which results in increased expression of GCLM protein] (PMID 33398418)
- [Cadmium Chloride results in increased abundance of Cadmium] which results in increased expression of GCN1 mRNA (PMID 37236586)
- [Cadmium Chloride results in increased abundance of Cadmium] which results in increased expression of GCNT2 mRNA (PMID 37236586)
- [Cadmium Chloride results in increased abundance of Cadmium] which results in increased expression of GCSH mRNA (PMID 28111341)
- [Cadmium Chloride results in increased abundance of Cadmium] which results in increased expression of GDA mRNA (PMID 37236586, 37325564)
- [Cadmium Chloride results in increased abundance of Cadmium] which results in increased expression of GDAP10 mRNA (PMID 37236586)
- [Cadmium Chloride results in increased abundance of Cadmium] which results in decreased expression of GDF6 mRNA (PMID 37236586)
- [Cadmium Chloride results in increased abundance of Cadmium] which results in increased expression of GDI2 mRNA (PMID 37325564)
- [Cadmium Chloride results in increased abundance of Cadmium] which results in decreased expression of GDPD3 mRNA (PMID 37236586)
- [Cadmium Chloride results in increased abundance of Cadmium] which results in decreased expression of GEM mRNA (PMID 37236586)
- [Cadmium Chloride results in increased abundance of Cadmium] which results in increased expression of GEMIN2 mRNA (PMID 37236586)
- [Cadmium Chloride results in increased abundance of Cadmium] which results in decreased expression of GEMIN5 mRNA (PMID 28111341)
- [Cadmium Chloride results in increased abundance of Cadmium] which results in decreased expression of GEN1 mRNA (PMID 37236586)
- [Cadmium Chloride results in increased abundance of Cadmium] which results in decreased expression of GFRA1 mRNA (PMID 37236586)
- [Cadmium Chloride results in increased abundance of Cadmium] which results in increased expression of GFRA1 mRNA (PMID 28111341)
- [Cadmium Chloride results in increased abundance of Cadmium] which results in decreased expression of GGA2 mRNA (PMID 37236586)
- [Cadmium Chloride results in increased abundance of Cadmium] which results in decreased expression of GGA3 mRNA (PMID 37236586)
- [Cadmium Chloride results in increased abundance of Cadmium] which results in increased expression of GGACT mRNA (PMID 37236586)
- [Cadmium Chloride results in increased abundance of Cadmium] which results in decreased expression of GGCX mRNA (PMID 37325564)
- [Cadmium Chloride results in increased abundance of Cadmium] which results in increased expression of GGNBP1 mRNA (PMID 37236586)
- [Cadmium Chloride results in increased abundance of Cadmium] which results in decreased expression of GGT1 mRNA (PMID 37325564)
- [Cadmium Chloride results in increased abundance of Cadmium] which results in increased expression of GHR mRNA (PMID 37236586)
- GHR gene mutant form results in decreased susceptibility to Cadmium (PMID 16713617)
- [Cadmium Chloride results in increased abundance of Cadmium] which results in decreased expression of GIGYF1 mRNA (PMID 37325564)
- [Cadmium Chloride results in increased abundance of Cadmium] which results in increased expression of GIMAP1 mRNA (PMID 37236586)
- [Cadmium Chloride results in increased abundance of Cadmium] which results in decreased expression of GIN1 mRNA (PMID 37236586)
- [Cadmium Chloride results in increased abundance of Cadmium] which results in decreased expression of GINS1 mRNA (PMID 37236586)
- [Cadmium Chloride results in increased abundance of Cadmium] which results in decreased expression of GIT2 mRNA (PMID 37236586)
- [Cadmium Chloride results in increased abundance of Cadmium] which affects the expression of GJA4 mRNA (PMID 37236586)
- [Cadmium Chloride results in increased abundance of Cadmium] which results in increased expression of GJA4 mRNA (PMID 37325564)
- [Cadmium Chloride results in increased abundance of Cadmium] which results in increased expression of GJB1 mRNA (PMID 37236586)
- [Cadmium Chloride results in increased abundance of Cadmium] which results in increased expression of GJB3 mRNA (PMID 37325564)
- [Cadmium Chloride results in increased abundance of Cadmium] which results in decreased expression of GJC3 mRNA (PMID 37236586)
- [Cadmium Chloride results in increased abundance of Cadmium] which results in decreased expression of GKN1 mRNA (PMID 37325564)
- [Cadmium Chloride results in increased abundance of Cadmium] which results in increased expression of GLB1L mRNA (PMID 37236586)
- [Cadmium Chloride results in increased abundance of Cadmium] which results in decreased expression of GLDC mRNA (PMID 37236586)
- [Cadmium Chloride results in increased abundance of Cadmium] which results in increased expression of GLIS2 mRNA (PMID 37236586)
- [Cadmium Chloride results in increased abundance of Cadmium] which results in increased expression of GLOD4 mRNA (PMID 37236586)
- [Cadmium Chloride results in increased abundance of Cadmium] which results in decreased expression of GLRX2 mRNA (PMID 28111341)
- [Cadmium Chloride results in increased abundance of Cadmium] which results in decreased expression of GLS mRNA (PMID 37236586)
- [Cadmium Chloride results in increased abundance of Cadmium] which results in decreased expression of GLS2 mRNA (PMID 37236586)
- [Cadmium Chloride results in increased abundance of Cadmium] which results in increased expression of GLTPD2 mRNA (PMID 37236586)
- [Cadmium Chloride results in increased abundance of Cadmium] which results in increased expression of GLYAT mRNA (PMID 37236586)
- [Cadmium Chloride results in increased abundance of Cadmium] which results in increased expression of GMDS mRNA (PMID 37236586)
- [Cadmium Chloride results in increased abundance of Cadmium] which results in decreased expression of GMEB1 mRNA (PMID 37236586)
- [Cadmium Chloride results in increased abundance of Cadmium] which results in increased expression of GMFB mRNA (PMID 37236586)
- [Cadmium Chloride results in increased abundance of Cadmium] which affects the expression of GMPPA mRNA (PMID 37236586)
- [Cadmium Chloride results in increased abundance of Cadmium] which results in increased expression of GMPR2 mRNA (PMID 37236586)
- [Cadmium Chloride results in increased abundance of Cadmium] which results in decreased expression of GNA13 mRNA (PMID 37236586)
- [Cadmium Chloride results in increased abundance of Cadmium] which results in increased expression of GNAI1 mRNA (PMID 38382403)
- [Cadmium Chloride results in increased abundance of Cadmium] which results in increased expression of GNAI2 mRNA (PMID 37236586)
- [Cadmium Chloride results in increased abundance of Cadmium] which affects the expression of GNAL mRNA (PMID 28111341)
- [Cadmium Chloride results in increased abundance of Cadmium] which results in increased expression of GNG10 mRNA (PMID 37236586)
- [Cadmium Chloride results in increased abundance of Cadmium] which results in decreased expression of GNL2 mRNA (PMID 37236586)
- [Cadmium Chloride results in increased abundance of Cadmium] which results in increased expression of GNPAT mRNA (PMID 37236586)
- [Cadmium Chloride results in increased abundance of Cadmium] which results in increased expression of GNPDA1 mRNA (PMID 37236586)
- [Cadmium Chloride results in increased abundance of Cadmium] which results in increased expression of GNPNAT1 mRNA (PMID 37236586)
- [Cadmium Chloride results in increased abundance of Cadmium] which results in increased expression of GNPTG mRNA (PMID 37236586)
- [Cadmium Chloride results in increased abundance of Cadmium] which results in decreased expression of GOLGA3 mRNA (PMID 37236586)
- [Cadmium Chloride results in increased abundance of Cadmium] which results in decreased expression of GOLGA4 mRNA (PMID 37236586)
- [Cadmium Chloride results in increased abundance of Cadmium] which results in decreased expression of GOLGB1 mRNA (PMID 37236586)
- [Cadmium Chloride results in increased abundance of Cadmium] which affects the expression of GOLM2 mRNA (PMID 28111341)
- [Cadmium Chloride results in increased abundance of Cadmium] which results in decreased expression of GOLPH3L mRNA (PMID 37236586)
- [Cadmium Chloride results in increased abundance of Cadmium] which results in increased expression of GON4L mRNA (PMID 28111341)
- [Cadmium Chloride results in increased abundance of Cadmium] which results in decreased expression of GOT1 mRNA (PMID 37236586)
- [Cadmium Chloride results in increased abundance of Cadmium] which results in increased expression of GOT2 mRNA (PMID 37236586)
- [Cadmium Chloride results in increased abundance of Cadmium] which results in increased oxidation of GOT2 protein (PMID 30529385)
- [Cadmium Chloride results in increased abundance of Cadmium] which results in decreased expression of GP2 mRNA (PMID 37236586)
- [Cadmium Chloride results in increased abundance of Cadmium] which results in decreased expression of GPALPP1 mRNA (PMID 37236586)
- [Cadmium Chloride results in increased abundance of Cadmium] which results in increased expression of GPANK1 mRNA (PMID 37236586)
- [Cadmium Chloride results in increased abundance of Cadmium] which results in decreased expression of GPAT3 mRNA (PMID 37236586)
- [Cadmium Chloride results in increased abundance of Cadmium] which results in increased expression of GPAT4 mRNA (PMID 28111341)
- [Cadmium Chloride results in increased abundance of Cadmium] which results in decreased expression of GPATCH2 mRNA (PMID 37236586)
- [Cadmium Chloride results in increased abundance of Cadmium] which results in decreased expression of GPATCH2L mRNA (PMID 37236586)
- [Cadmium Chloride results in increased abundance of Cadmium] which affects the expression of GPBP1 mRNA (PMID 28111341)
- [Cadmium Chloride results in increased abundance of Cadmium] which results in increased expression of GPBP1 mRNA (PMID 37325564)
- [Cadmium Chloride results in increased abundance of Cadmium] which results in increased expression of GPC2 mRNA (PMID 28111341)
- [Cadmium Chloride results in increased abundance of Cadmium] which affects the expression of GPCPD1 mRNA (PMID 37236586)
- [Cadmium Chloride results in increased abundance of Cadmium] which results in increased expression of GPCPD1 mRNA (PMID 37236586)
- [Cadmium Chloride results in increased abundance of Cadmium] which results in increased expression of GPHN mRNA (PMID 37236586)
- [Cadmium Chloride results in increased abundance of Cadmium] which results in decreased expression of GPR1 mRNA (PMID 37325564)
- [Cadmium Chloride results in increased abundance of Cadmium] which results in decreased expression of GPR108 mRNA (PMID 37236586)
- [Cadmium Chloride results in increased abundance of Cadmium] which results in increased expression of GPR137B-PS mRNA (PMID 37236586)
- [Cadmium Chloride results in increased abundance of Cadmium] which affects the expression of GPR146 mRNA (PMID 28111341)
- [Cadmium Chloride results in increased abundance of Cadmium] which results in increased expression of GPR146 mRNA (PMID 37236586)
- [Cadmium Chloride results in increased abundance of Cadmium] which results in increased expression of GPR157 mRNA (PMID 37236586)
- [Cadmium Chloride results in increased abundance of Cadmium] which results in increased expression of GPR160 mRNA (PMID 28111341)
- [Cadmium Chloride results in increased abundance of Cadmium] which results in increased expression of GPR21 mRNA (PMID 37236586)
- [Cadmium Chloride results in increased abundance of Cadmium] which affects the expression of GPR35 mRNA (PMID 28111341)
- [Cadmium Chloride results in increased abundance of Cadmium] which results in decreased expression of GPR35 mRNA (PMID 37325564)
- [Cadmium Chloride results in increased abundance of Cadmium] which results in increased expression of GPR39 mRNA (PMID 37236586)
- [Cadmium Chloride results in increased abundance of Cadmium] which results in increased expression of GPR89 mRNA (PMID 37236586)
- [Cadmium Chloride results in increased abundance of Cadmium] which results in increased expression of GPRC5C mRNA (PMID 37236586)
- [Cadmium Chloride results in increased abundance of Cadmium] which results in increased expression of GPRIN3 mRNA (PMID 37236586)
